Relations of Homo sapiens NPIPB13 in Comparative Toxicogenomics Database, through Pathway Commons

NPIPB13 is affected by crocidolite asbestos [PMID 29523930]; gallic acid [PMID 34408198].